ITSN2 (Homo sapiens): relations recorded in Comparative Toxicogenomics Database
Gene-to-gene relations here were derived automatically, often by joining two papers through a shared chemical. They need not mean that one gene acts on the other.

ITSN2 is affected by 1-Hydroxypyrene [PMID 21854004]; 17beta-estradiol [PMID 23019147]; CGP 52608 [PMID 28238834]; Delta(9)-tetrahydrocannabinol [PMID 16597638]; FR900359 [PMID 37730182]; Lactic Acid [PMID 30851411]; N(alpha)-methyl-L-tryptophan [PMID 31054353]; N,N,N',N'-tetrakis(2-pyridylmethyl)ethylenediamine [PMID 12756304]; Resveratrol [PMID 23557933]; aflatoxin B1 [PMID 27153756, 30157460]; all-trans-retinoic acid [PMID 33167477]; benzo[a]pyrene [PMID 27901495, 30157460]; bisphenol A [PMID 22576693, 25181051, 33221593, 36232920, 38074096]; bisphenol F [PMID 31601247]; cadmium dichloride [PMID 26472689]; caffeine [PMID 35688186]; calcitriol [PMID 16002434]; coumarin [PMID 35688186]; ethyl methanesulfonate [PMID 23649840]; fulvestrant [PMID 31601247]; gemcitabine [PMID 17039268]; hydralazine [PMID 17183730]; mercury dichloride [PMID 27188386]; methyl methanesulfonate [PMID 23649840]; paracetamol [PMID 21420995].
ITSN2 is affected by perfluorooctane-1-sulfonic acid [PMID 27153767]; quercetin [PMID 35688186]; sunitinib [PMID 31533062]; thimerosal [PMID 27188386]; trichostatin A [PMID 28542535]; urethane [PMID 28818685]; valproic acid [PMID 17183730, 29154799]; vorinostat [PMID 27188386].
ITSN2 is in a complex with RORA.